Tazobactam
Rattus norvegicus, Comparative Toxicogenomics Database, MeSH D000078142

Interactions in context:
- Ozone promotes the reaction [[Tazobactam co-treated with Piperacillin] results in increased expression of IL1B mRNA] (PMID 16369182)
- Ozone promotes the reaction [[Tazobactam co-treated with Piperacillin] results in increased expression of TNF mRNA] (PMID 16369182)
